CARS2 (Homo sapiens): relations recorded in KEGG
These relations were computed from reaction records, so a cited paper may support only one of the underlying steps.

CARS2 catalyses a step that follows the step catalysed by ANPEP; CBS; CTH [PMID 10212249]; GCLM; GGCT; GOT2; LAP3; PPCS.
CARS2 catalyses a step that precedes the step catalysed by ACSL4; ACSM5; ACSS2; ADK; ADPGK; ASNS; ASS1; CARNS1; DCK; FBP1; GMPS; HLCS; LIPT1; NADSYN1; NME1; NME1-NME2; NME2; NME3; NME4; NME5; NME6; NME7; NT5C; PAPSS2; PKLR.
CARS2 catalyses a step that precedes the step catalysed by PKM; PPCS; SEPHS1; SLC27A5.